Coenzyme A biosynthesis in Shewanella sp. (strain W3-18-1)

Class: Cofactor biosynthesis

Sub-pathway: CoA from (R)-pantothenate
Step 1 of 5: Pantothenate kinase, gene coaA (Sputw3181_0141), UniProt A1RE99, EC 2.7.1.33
  (R)-pantothenate + ATP = (R)-4'-phosphopantothenate + ADP + H(+) [RHEA:16373]
  Location: Cytoplasm
  Evidence for the pathway: by sequence model
Step 4 of 5: Phosphopantetheine adenylyltransferase, gene coaD (Sputw3181_0060), UniProt A1RE18, EC 2.7.7.3
  (R)-4'-phosphopantetheine + ATP + H(+) = 3'-dephospho-CoA + diphosphate [RHEA:19801]
  Cofactors: Mg(2+)
  Location: Cytoplasm
  Evidence for the pathway: by sequence model
